Pathway figure: VvERF045 integrates ET to modulate grape pigmentation in an ABA‐ and BR‐dependent manner
Paper: VvERF045 Integrates Ethylene, Brassinosteroid and Abscisic Acid Pathways to Orchestrate Anthocyanin Biosynthesis in Grapevine. Jiajia Li, et al. Plant Biotechnol J. 2026 Feb;24(2). PMC12906846, F8

Caption: VvERF045 integrates ET to modulate grape pigmentation in an ABA‐ and BR‐dependent manner. Under basal conditions, VvERF045 activates the transcription of anthocyanin biosynthetic genes (VvUFGT and VvDFR), BR biosynthetic genes (VvDWF4 and VvCPD), and ABA biosynthetic genes (VvZEP/ABA1). This regulatory activity contributes to maintaining the homeostasis of metabolites and phytohormones. Upon exposure to exogenous ETH, the activation of the ET signalling pathway significantly upregulates the expression of VvERF045. Additionally, VvMYB62 enhances the VvERF045‐mediated transcriptional activation of target genes (VvUFGT, VvDFR, VvDWF4, VvCPD, and VvZEP/ABA1). The coordinated action of the VvERF045‐VvMYB62 module facilitates anthocyanin accumulation potentially through both BR‐dependent and ABA‐dependent pathways, thereby promoting berry pigmentation. Solid arrows indicate activation. Proteins are represented by ellipses; genes are denoted by rectangles; metabolites are depicted as coloured boxes, with box size proportional to the relative concentrations of the corresponding metabolites. The intensity of berry colour reflects the level of anthocyanin accumulation
